Caption: Synthesis of plant phenolic compounds by shikimate pathway, shows the biosynthetic pathway of plant phenolic acids []. The phosphoenolpyruvate react with erythrose-4-phosphate to give chorismic acid, which is a precursor for tyrosine and phenylalanine which later serves as precursors for cinnamic acid derivatives. Predominantly benzoic acids are synthesized from chorismic acid via oxidative and non-oxidative pathways while iso chorismic acid serve as precursor for protocatechuic acid []
Paper: An overview on the role of dietary phenolics for the treatment of cancers. Preethi G. Anantharaju, et al. Nutr J. 2016;15:99. PMC5131407, F1
Pathway figure: Synthesis of plant phenolic compounds by shikimate pathway, shows the biosynthetic pathway of plant phenolic acids
